MNXR151165: 5-oxopent-3-ene-1,2,5-tricarboxylate carboxy-lyase

Reaction: CO2 + (2Z,4Z)-2-hydroxyhepta-2,4-diene-1,7-dioate = H(+) + (3E,5R)-5-carboxy-2-oxohept-3-enedioate
Mass and charge balanced.
Compounds:
- CO2 (MNXM13; chebi:16526), CO2, charge 0, SMILES O=C=O
- (2Z,4Z)-2-hydroxyhepta-2,4-diene-1,7-dioate (MNXM727975; chebi:87504), C7H6O5, charge -2, SMILES O=C([O-])C/C=C\C=C(/O)C(=O)[O-]
- H(+) (MNXM1; mnx:PROTON), H, charge 1, SMILES [H+]
- (3E,5R)-5-carboxy-2-oxohept-3-enedioate (MNXM730306; chebi:87491), C8H5O7, charge -3, SMILES O=C([O-])C[C@H](/C=C/C(=O)C(=O)[O-])C(=O)[O-]
EC numbers: 4.1.1.68 (5-oxopent-3-ene-1,2,5-tricarboxylate decarboxylase)

The same reaction in each source database:
- MetaCyc CARBOXY-OXOHEPT-ENEDIOATE-DECARBOXY-RXN: H+ + (3E,5R)-5-carboxy-2-oxohept-3-enedioate = (2Z,4Z)-2-hydroxyhepta-2,4-dienedioate + CO2
- Rhea 38031: (3E,5R)-5-carboxy-2-oxohept-3-enedioate + H(+) = (2Z,4Z)-2-hydroxyhepta-2,4-diene-1,7-dioate + CO2
- ModelSEED rxn03041 (5-oxopent-3-ene-1,2,5-tricarboxylate carboxy-lyase; 2-hydroxyhepta-2,4-dienedioate carboxylase; 5-Oxopent-3-ene-1,2,5-tricarboxylate carboxy-lyase; R04380): H+ + 5-Carboxy-2-oxohept-3-enedioate = CO2 + 2-Hydroxyhepta-2,4-dienedioate
